DRD2-mediated signaling via G-alpha-i (inhibitory), inhibiting adenylate cyclase) following activation by dopamine (Human).
GO-CAM causal activity model. Organism: Homo sapiens.
Gene products: ADCY6, DRD2, GNAI1

Steps, upstream to downstream:
1. dopamine neurotransmitter receptor activity, coupled via Gi/Go, enabled by DRD2 [direct assay: PMID 33571431]
   input: GNAI1 [PMID 33571431]; dopaminium(1+) [PMID 33571431]
   occurs in: postsynaptic membrane [GO_REF:0000024]
   part of: adenylate cyclase-inhibiting dopamine receptor signaling pathway [PMID 33571431]
   directly positively regulates (+) step 2 (GNAI1 G protein activity) [direct assay: PMID 37963465]
2. G protein activity, enabled by GNAI1 [direct assay: PMID 33762731]
   occurs in: cytoplasmic side of plasma membrane [PMID 17635935]
   part of: adenylate cyclase-inhibiting dopamine receptor signaling pathway [PMID 33571431]
   directly negatively regulates (-) step 3 (ADCY6 adenylate cyclase activity) [sequence similarity: GO_REF:0000024]
3. adenylate cyclase activity, enabled by ADCY6 [direct assay: PMID 17916776, PMID 23842570]
   output: 3',5'-cyclic AMP [PMID 17916776, PMID 23842570]
   part of: adenylate cyclase-inhibiting G protein-coupled receptor signaling pathway [GO_REF:0000024]